TNFSF9
Organism: Homo sapiens
Protein name: Tumor necrosis factor ligand superfamily member 9

Ligands in cell-cell communication lists:
TRAF2 (TNF receptor-associated factor 2): listed by OmniPath ligrecextra; most lists have ligand and receptor the other way round; PMID 16713569, 9607925